Enzyme: pectate disaccharide-lyase
EC 4.2.2.9
Class: Lyases > Carbon-oxygen lyases > Acting on polysaccharides
Systematic name: (1->4)-alpha-D-galacturonan reducing-end-disaccharide-lyase
Also called: pectate exo-lyase; exopectic acid transeliminase; exopectate lyase; exopolygalacturonic acid-trans-eliminase; PATE; exo-PATE; exo-PGL; exopolygalacturonate lyase (ambiguous); pelW (gene name); pelX (gene name)

## Reaction
* (1,4-alpha-D-galacturonosyl)n = (1,4-alpha-D-galacturonosyl)n-2 + 4-(4-deoxy-alpha-D-galact-4-enuronosyl)-D-galacturonate

## Reactions in KEGG
* Pectic acid(n+2) <=> G10113 + Pectic acid(n) (R06240)
* Pectate <=> 4-(4-Deoxy-alpha-D-gluc-4-enuronosyl)-D-galacturonate + Pectate (R02361)

## Substrates
* (1,4-alpha-D-galacturonosyl)n

## Products
* (1,4-alpha-D-galacturonosyl)n-2; 4-(4-deoxy-alpha-D-galact-4-enuronosyl)-D-galacturonate

## Pathways
* Pentose and glucuronate interconversions (map00040)
* Metabolic pathways (map01100)

## Comment
* The enzyme catalyses the eliminative cleavage of an unsaturated disaccharide from the reducing end of homogalacturonan (the backbone of smooth regions of pectate, also known as de-esterified pectin).

## Orthologs
* pectate disaccharide-lyase (pelX, K22994)
* pectate disaccharide-lyase (pelW, K01731)

## History
* EC 4.2.2.9 created 1972, modified 2002

## References
* MACMILLAN JD and VAUGHN RH. PURIFICATION AND PROPERTIES OF A POLYGALACTURONIC ACID-TRANS-ELIMINASE PRODUCED BY CLOSTRIDIUM MULTIFERMENTANS. Biochemistry 3:564-72 (1964) PMID:14188174
* Shevchik VE et al. Characterization of the exopolygalacturonate lyase PelX of Erwinia chrysanthemi 3937. J Bacteriol 181:1652-63 (1999) PMID:10049400
* Shevchik VE et al. The exopolygalacturonate lyase PelW and the oligogalacturonate lyase Ogl, two cytoplasmic enzymes of pectin catabolism in Erwinia chrysanthemi 3937. J Bacteriol 181:3912-9 (1999) PMID:10383957
